Lipopolysaccharides
Gallus gallus, Comparative Toxicogenomics Database, MeSH D008070

Lipopolysaccharides results in increased expression of mRNA:
- NOS2, TLR1, TLR15, TLR21, TLR2A, TLR3, TLR4, TLR5, TLR7 (PMID 23405061)
- COX2, IFNG (PMID 32055207)
- CXCL8, IL6 (PMID 21844273)
- IL10, IL2 (PMID 21944051)
- IL1B, TLR2 (PMID 19336472)

Lipopolysaccharides results in decreased expression of mRNA:
- TLR1, TLR2, TLR21, TLR2A, TLR3, TLR4, TLR5, TLR6, TLR7 (PMID 23405061)
- IL4 (PMID 32055207)

Lipopolysaccharides results in increased expression of protein:
- IL1B, IL6 (PMID 21844273)

Lipopolysaccharides affects the expression of mRNA:
- TLR4 (PMID 19336472)

Interactions in context:
- cordycepin inhibits the reaction [Lipopolysaccharides results in increased expression of COX2 mRNA] (PMID 32055207)
- cordycepin inhibits the reaction [Lipopolysaccharides results in increased expression of IFNG mRNA] (PMID 32055207)
- Lipopolysaccharides promotes the reaction [astaxanthine results in increased expression of IFNG mRNA] (PMID 22111631)
- cordycepin inhibits the reaction [Lipopolysaccharides results in decreased expression of IL4 mRNA] (PMID 32055207)
- Lipopolysaccharides promotes the reaction [astaxanthine results in increased expression of IL6 mRNA] (PMID 22111631)
- cordycepin inhibits the reaction [Lipopolysaccharides results in increased expression of NOS2 mRNA] (PMID 32055207)
- Lipopolysaccharides promotes the reaction [astaxanthine results in increased expression of NOS2 mRNA] (PMID 22111631)
- [Lipopolysaccharides co-treated with 2-(2-amino-3-methoxyphenyl)-4H-1-benzopyran-4-one] results in increased expression of TLR1 mRNA (PMID 23405061)
- [Lipopolysaccharides co-treated with SB 203580] results in increased expression of TLR1 mRNA (PMID 23405061)
- [Lipopolysaccharides co-treated with U 0126] results in increased expression of TLR1 mRNA (PMID 23405061)
- pyrazolanthrone inhibits the reaction [Lipopolysaccharides results in increased expression of TLR1 mRNA] (PMID 23405061)
- [Lipopolysaccharides co-treated with 2-(2-amino-3-methoxyphenyl)-4H-1-benzopyran-4-one] results in increased expression of TLR2 mRNA (PMID 23405061)
- [Lipopolysaccharides co-treated with U 0126] results in increased expression of TLR2 mRNA (PMID 23405061)
- [Lipopolysaccharides co-treated with 2-(2-amino-3-methoxyphenyl)-4H-1-benzopyran-4-one] results in increased expression of TLR21 mRNA (PMID 23405061)
- [Lipopolysaccharides co-treated with pyrazolanthrone] results in increased expression of TLR21 mRNA (PMID 23405061)
- [Lipopolysaccharides co-treated with SB 203580] results in increased expression of TLR21 mRNA (PMID 23405061)
- [Lipopolysaccharides co-treated with U 0126] results in increased expression of TLR21 mRNA (PMID 23405061)
- [Lipopolysaccharides co-treated with 2-(2-amino-3-methoxyphenyl)-4H-1-benzopyran-4-one] results in increased expression of TLR2A mRNA (PMID 23405061)
- [Lipopolysaccharides co-treated with SB 203580] results in increased expression of TLR2A mRNA (PMID 23405061)
- [Lipopolysaccharides co-treated with U 0126] results in increased expression of TLR2A mRNA (PMID 23405061)
- [Lipopolysaccharides co-treated with 2-(2-amino-3-methoxyphenyl)-4H-1-benzopyran-4-one] results in increased expression of TLR3 mRNA (PMID 23405061)
- [Lipopolysaccharides co-treated with pyrazolanthrone] results in increased expression of TLR3 mRNA (PMID 23405061)
- [Lipopolysaccharides co-treated with SB 203580] results in increased expression of TLR3 mRNA (PMID 23405061)
- [Lipopolysaccharides co-treated with U 0126] results in increased expression of TLR3 mRNA (PMID 23405061)
- 2-(4-morpholinyl)-8-phenyl-4H-1-benzopyran-4-one inhibits the reaction [Lipopolysaccharides results in increased expression of TLR4 mRNA] (PMID 23405061)
- 2-Aminopurine inhibits the reaction [Lipopolysaccharides results in increased expression of TLR4 mRNA] (PMID 23405061)
- [Lipopolysaccharides co-treated with 2-(2-amino-3-methoxyphenyl)-4H-1-benzopyran-4-one] results in increased expression of TLR4 mRNA (PMID 23405061)
- [Lipopolysaccharides co-treated with pyrazolanthrone] results in increased expression of TLR4 mRNA (PMID 23405061)
- [Lipopolysaccharides co-treated with SB 203580] results in increased expression of TLR4 mRNA (PMID 23405061)
- N-(2-(4-bromocinnamylamino)ethyl)-5-isoquinolinesulfonamide inhibits the reaction [Lipopolysaccharides results in increased expression of TLR4 mRNA] (PMID 23405061)
- SB 216763 inhibits the reaction [Lipopolysaccharides results in increased expression of TLR4 mRNA] (PMID 23405061)
- [Lipopolysaccharides co-treated with 2-(2-amino-3-methoxyphenyl)-4H-1-benzopyran-4-one] results in increased expression of TLR5 mRNA (PMID 23405061)
- [Lipopolysaccharides co-treated with U 0126] results in increased expression of TLR5 mRNA (PMID 23405061)
- [Lipopolysaccharides co-treated with 2-(2-amino-3-methoxyphenyl)-4H-1-benzopyran-4-one] results in increased expression of TLR6 mRNA (PMID 23405061)
- [Lipopolysaccharides co-treated with SB 203580] results in increased expression of TLR6 mRNA (PMID 23405061)
- [Lipopolysaccharides co-treated with U 0126] results in increased expression of TLR6 mRNA (PMID 23405061)
- [Lipopolysaccharides co-treated with 2-(2-amino-3-methoxyphenyl)-4H-1-benzopyran-4-one] results in increased expression of TLR7 mRNA (PMID 23405061)
- [Lipopolysaccharides co-treated with pyrazolanthrone] results in increased expression of TLR7 mRNA (PMID 23405061)
- [Lipopolysaccharides co-treated with SB 203580] results in increased expression of TLR7 mRNA (PMID 23405061)
- [Lipopolysaccharides co-treated with U 0126] results in increased expression of TLR7 mRNA (PMID 23405061)
